Drug: Live attenuated human rota virus vaccine, oral
KEGG drug D10193
Also called: Rotarix (TN)

## Efficacy
- Active immunization (rotavirus)

## Diseases
- Prevention of rotavirus gastroenteritis

## Classification
- Anatomical Therapeutic Chemical (ATC) classification > J ANTIINFECTIVES FOR SYSTEMIC USE > J07 VACCINES > J07B VIRAL VACCINES > J07BH Rota virus diarrhea vaccines > J07BH01 Rota virus, live attenuated
- Therapeutic category of drugs in Japan > 6  Agents against pathologic organisms and parasites > 63  Biological preparations > 631  Vaccines > 6313  Viral vaccines
- New drug approvals in Europe [br08329.html] > European public assessment reports (EPAR) authorised medicine
- New drug approvals in Japan [br08318.html] > Drugs with new active ingredients

## Comment
- human 89-12 strain which belongs to G1P[8] type
- Therapeutic category: 6313
- ATC code: J07BH01
- Product: D10193<JP/US>

## Cross-references
- PubChem: 135626911
